MNXR145677: R07603

Reaction: (S)-3-methyl-2-oxopentanoate (MNXM1363845) + 4 H(+) (MNXM1) + thiamine diphosphate (MNXM256) = CO2 (MNXM13) + 2-Methyl-1-hydroxybutyl-ThPP (MNXM739352)
Mass and charge balanced.
EC numbers: 1.2.4.4 (3-methyl-2-oxobutanoate dehydrogenase (2-methylpropanoyl-transferring))

The same reaction in each source database:
- KEGG R07603: (S)-3-Methyl-2-oxopentanoic acid + Thiamin diphosphate <=> 2-Methyl-1-hydroxybutyl-ThPP + CO2
- ModelSEED rxn07434 (R07603; 3-methyl-2-oxobutanoate dehydrogenase, 3-Methyl-2-oxopentanoate transforming): TPP + H+ + 3MOP = CO2 + 2-Methyl-1-hydroxybutyl-TPP
- ModelSEED rxn35553 (3-methyl-2-oxobutanoate dehydrogenase, 3-Methyl-2-oxopentanoate transforming; R_MOD_LPAREN_3mop_RPAREN_): TPP + H+ + 3MOP = CO2 + 2-Methyl-1-hydroxybutyl-TPP
- VMH 3MOPDC2: h + Thiamine diphosphate + 3-methyl-2-oxopentanoate => Carbon dioxide + 2-Methyl-1-hydroxybutyl-TPP
